D-apionate degradation I (xylose isomerase family decarboxylase) (MetaCyc pathway; reactions matched in BKMS-react)

- D-apionate oxidoisomerase (EC 1.1.1.421): D-Apionate + NAD+ <=> 3-Oxoisoapionate + NADH + H+
   note: natural substrates
   ids: MetaCyc RXN-20933
- 3-oxoisoapionate decarboxylase (EC 4.1.1.120): 3-Oxoisoapionate <=> L-Erythrulose + CO2
   note: natural substrates
   ids: MetaCyc RXN-20937; BRENDA BR53086
- L-erythrulose 1-kinase (EC 2.7.1.209): ATP + L-erythrulose = ADP + L-erythrulose 1-phosphate
   note: natural substrates
   ids: MetaCyc RXN-17765; BRENDA BR51712
- L-erythrulose 1-phosphate isomerase (EC 5.3.1.33): L-erythrulose 1-phosphate = D-erythrulose 4-phosphate
   note: natural substrates
   ids: MetaCyc RXN-17772; BRENDA BR51725
- ribulose-phosphate 3-epimerase (EC 5.1.3.1) [Homo sapiens RPEL1, RPE; Mus musculus Rpe; Saccharomyces cerevisiae S288C RPE1; Escherichia coli K-12 rpe; Arabidopsis thaliana RPE; Bacillus subtilis subsp. subtilis str. 168 rpe]; D-erythrulose 4-phosphate isomerase (EC 5.3.1.34): D-erythrulose 4-phosphate = D-erythrose 4-phosphate
   note: natural substrates
   ids: MetaCyc RXN-17762; BRENDA BR51726
Gene names in square brackets are Swiss-Prot proteins with that EC number.